aroclor 1242
Blarina brevicauda, Comparative Toxicogenomics Database, MeSH C027423

Interactions in context:
- [aroclor 1242 co-treated with Chlorodiphenyl (54% Chlorine)] results in increased expression of and results in increased activity of CYP1A protein (PMID 15352474)
